NDJ1 (SGD:S000005464)
Organism: Saccharomyces cerevisiae S288C
Type: Gene Ontology causal activity model

Annotated activities:
- NDJ1 acts in meiotic telomere clustering [PMID 12734403]
- NDJ1 acts in positive regulation of maintenance of meiotic sister chromatid cohesion, centromeric [PMID 25897084]
- NDJ1 acts in reciprocal meiotic recombination [PMID 16648465]
- NDJ1 acts in regulation of reciprocal meiotic recombination [PMID 18818742]
- NDJ1 acts in meiotic attachment of telomere to nuclear envelope [PMID 18818741]
- NDJ1 acts in homologous chromosome pairing at meiosis [PMID 9157883]
- NDJ1 has telomeric repeat DNA binding [PMID 12734403]
Other statements:
- NDJ1 (located in chromosome, telomeric region) [PMID 9157883]
- NDJ1 (located in meiotic spindle pole body) [PMID 25897084]